An enzyme

## Reaction
  Broad proteolytic specificity, bonds hydrolysed including -Gly!Leu-, -Met!Leu-, -Phe!Leu-, -Cys!Leu-, Leu!Gly

Name of this enzyme: fragilysin
EC 3.4.24.74
Class: Hydrolases > Acting on peptide bonds (peptidases) > Metalloendopeptidases
Also called: Bacteroides fragilis (entero)toxin

## Comment
  Thought to be a cause of diarrhoea in animals and humans. Hydrolyses extracellular matrix proteins, and disrupts tight junctions of intestinal epithelial cells. Also degrades intracellular, cytoskeletal proteins actin, myosin and others. In peptidase family M10 (interstitial collagenase family)

## Orthologs
  fragilysin (bftP, K19959)

## History
  EC 3.4.24.74 created 1997

## References
  Moncrief JS et al. The enterotoxin of Bacteroides fragilis is a metalloprotease. Infect Immun 63:175-81 (1995) PMID:7806355
  Obiso RJ Jr et al. Proteolytic activity of the Bacteroides fragilis enterotoxin causes fluid secretion and intestinal damage in vivo. Infect Immun 63:3820-6 (1995) PMID:7558286
  Donelli G et al. Bacteroides fragilis enterotoxin induces cytoskeletal changes and surface blebbing in HT-29 cells. Infect Immun 64:113-9 (1996) PMID:8557328
  Koshy SS et al. Human intestinal epithelial cells swell and demonstrate actin rearrangement in response to the metalloprotease toxin of Bacteroides fragilis. Infect Immun 64:5022-8 (1996) PMID:8945541
  Kling JJ et al. Cloning and characterization of the gene for the metalloprotease enterotoxin of Bacteroides fragilis. FEMS Microbiol Lett 146:279-84 (1997) PMID:9011050
